malonic acid
Rattus norvegicus, Comparative Toxicogenomics Database, MeSH C030290

Malonic acid results in decreased expression of mRNA:
- Bcl2 (PMID 16242643)

Malonic acid affects the expression of protein:
- Hif1a (PMID 16034640)

Interactions in context:
- malonic acid inhibits the reaction [chelerythrine results in increased activity of CASP3 protein] (PMID 21664962)
- malonic acid inhibits the reaction [chelerythrine results in increased activity of CASP9 protein] (PMID 21664962)
- SLC25A10 protein results in increased uptake of malonic acid (PMID 12388626)

Effects on cell and tissue processes:
- malonic acid results in increased cell death, in Cerebellum, Neurons (PMID 16242643)
- [malonic acid co-treated with Succinic Acid co-treated with Rotenone co-treated with Adenosine Diphosphate] results in decreased cellular respiration, in Muscle, Skeletal, Mitochondria (PMID 31629068)
- [Cisplatin affects organic acid metabolic process] which results in decreased abundance of malonic acid, in Serum (PMID 39182635)
- malonic acid results in decreased succinate dehydrogenase (ubiquinone) activity, in Liver, Microsomes (PMID 18022205)
- malonic acid results in decreased succinate dehydrogenase (ubiquinone) activity, in Liver, Mitochondria (PMID 34634269)
